An enzyme

## Reaction
* ATP + D-ribulose = ADP + D-ribulose 5-phosphate

## Reactions in KEGG
* ATP + D-Ribulose <=> ADP + D-Ribulose 5-phosphate (R01526)

## Substrates
* ATP; D-ribulose

## Products
* ADP; D-ribulose 5-phosphate

## Pathways
* Pentose and glucuronate interconversions (map00040)
* Metabolic pathways (map01100)

The enzyme described above: D-ribulokinase
EC 2.7.1.47
Class: Transferases > Transferring phosphorus-containing groups > Phosphotransferases with an alcohol group as acceptor
Systematic name: ATP:D-ribulose 5-phosphotransferase
Also called: D-ribulokinase (phosphorylating)

## Orthologs
* D-ribulokinase (XK1, psk, K22935): Arabidopsis XK-1
* D-ribulokinase (rbtK, FGGY, K00875): human FGGY; budding yeast YDR109C; Arabidopsis AT4G30310

## History
* EC 2.7.1.47 created 1965

## References
* FROMM HJ. D-Ribulokinase from Aerobacter aerogenes. J Biol Chem 234:3097-101 (1959) PMID:13825363
